RHEA:37715: a 1-O-alkyl-sn-glycero-3-phosphocholine + (5Z,8Z,11Z,14Z)-eicosatetraenoyl-CoA = a 1-alkyl-2-(5Z,8Z,11Z,14Z)-eicosatetraenoyl-sn-glycero-3-phosphocholine + CoA

Left side:
- a 1-O-alkyl-sn-glycero-3-phosphocholine [1-alkyl-sn-glycero-3-phosphocholine]: CHEBI:30909; formula C8H19NO6PR, charge 0; SMILES *OC[C@@H](O)COP(=O)([O-])OCC[N+](C)(C)C
- (5Z,8Z,11Z,14Z)-eicosatetraenoyl-CoA [arachidonoyl-CoA(4−)]: CHEBI:57368; formula C41H62N7O17P3S, charge -4; SMILES CCCCC/C=C\C/C=C\C/C=C\C/C=C\CCCC(=O)SCCNC(=O)CCNC(=O)[C@H](O)C(C)(C)COP(=O)([O-])OP(=O)([O-])OC[C@H]1O[C@@H](n2cnc3c(N)ncnc32)[C@H](O)[C@@H]1OP(=O)([O-])[O-]
Right side:
- a 1-alkyl-2-(5Z,8Z,11Z,14Z)-eicosatetraenoyl-sn-glycero-3-phosphocholine [1-O-alkyl-2-O-arachidonoyl-sn-glycero-3-phosphocholine]: CHEBI:28894; formula C28H49NO7PR, charge 0; SMILES *OC[C@H](COP(=O)([O-])OCC[N+](C)(C)C)OC(=O)CCC/C=C\C/C=C\C/C=C\C/C=C\CCCCC
- CoA [coenzyme A(4−)]: CHEBI:57287; formula C21H32N7O16P3S, charge -4; SMILES CC(C)(COP(=O)([O-])OP(=O)([O-])OC[C@H]1O[C@@H](n2cnc3c(N)ncnc32)[C@H](O)[C@@H]1OP(=O)([O-])[O-])[C@@H](O)C(=O)NCCC(=O)NCCS
Reaction SMILES (left to right): *OC[C@@H](O)COP(=O)([O-])OCC[N+](C)(C)C.CCCCC/C=C\C/C=C\C/C=C\C/C=C\CCCC(=O)SCCNC(=O)CCNC(=O)[C@H](O)C(C)(C)COP(=O)([O-])OP(=O)([O-])OC[C@H]1O[C@@H](N2C=NC3=C2N=CN=C3N)[C@H](O)[C@@H]1OP(=O)([O-])[O-]>>*OC[C@H](COP(=O)([O-])OCC[N+](C)(C)C)OC(=O)CCC/C=C\C/C=C\C/C=C\C/C=C\CCCCC.CC(C)(COP(=O)([O-])OP(=O)([O-])OC[C@H]1O[C@@H](N2C=NC3=C2N=CN=C3N)[C@H](O)[C@@H]1OP(=O)([O-])[O-])[C@@H](O)C(=O)NCCC(=O)NCCS
Status: approved, chemically balanced.
Gene Ontology function: GO:0047191 1-alkylglycerophosphocholine O-acyltransferase activity
Specific form of: a 1-O-alkyl-sn-glycero-3-phosphocholine + an acyl-CoA = a 1-O-alkyl-2-acyl-sn-glycero-3-phosphocholine + CoA (RHEA:23992)
General form of 2 reaction(s):
- 1-O-octadecyl-sn-glycero-3-phosphocholine + (5Z,8Z,11Z,14Z)-eicosatetraenoyl-CoA = 1-O-octadecyl-2-(5Z,8Z,11Z,14Z)-eicosatetraenoyl-sn-glycero-3-phosphocholine + CoA (RHEA:37747)
- 1-O-hexadecyl-sn-glycero-3-phosphocholine + (5Z,8Z,11Z,14Z)-eicosatetraenoyl-CoA = 1-O-hexadecyl-2-(5Z,8Z,11Z,14Z)-eicosatetraenoyl-sn-glycero-3-phosphocholine + CoA (RHEA:37787)

Literature: PMID:17182612
